Equation: N-acetyl-D-glucosaminyl-N-acetylmuramoyl-L-alanyl-meso-2,6-diaminoheptanedioyl-D-alanine + H2O = N-acetyl-D-glucosaminyl-N-acetylmuramoyl-L-alanyl-meso-2,6-diaminoheptanedioate + D-alanine
Participants:
- N-acetyl-D-glucosaminyl-N-acetylmuramoyl-L-alanyl-meso-2,6-diaminoheptanedioyl-D-alanine [N-acetyl-D-glucosaminyl-N-acetylmuramoyl-L-alanyl-meso-2,6-diaminoheptanedioyl-D-alanine(2−)]: CHEBI:233808; formula C37H59N7O21, charge -2; SMILES CC(=O)N[C@H]1[C@H](O[C@H]2[C@H](O[C@H](C)C(=O)N[C@@H](C)C(=O)N[C@H](CCC(=O)N[C@@H](CCC[C@@H]([NH3+])C(=O)[O-])C(=O)N[C@H](C)C(=O)[O-])C(=O)[O-])[C@@H](NC(C)=O)C(O)O[C@@H]2CO)O[C@H](CO)[C@@H](O)[C@@H]1O
- H2O [water]: CHEBI:15377; formula H2O, charge 0; SMILES O
- N-acetyl-D-glucosaminyl-N-acetylmuramoyl-L-alanyl-meso-2,6-diaminoheptanedioate [N-acetyl-D-glucosaminyl-N-acetylmuramoyl-L-alanyl-meso-2,6-diaminoheptanedioate(2−)]: CHEBI:233809; formula C34H54N6O20, charge -2; SMILES CC(=O)N[C@H]1[C@H](O[C@H]2[C@H](O[C@H](C)C(=O)N[C@@H](C)C(=O)N[C@H](CCC(=O)N[C@@H](CCC[C@@H]([NH3+])C(=O)[O-])C(=O)[O-])C(=O)[O-])[C@@H](NC(C)=O)C(O)O[C@@H]2CO)O[C@H](CO)[C@@H](O)[C@@H]1O
- D-alanine [D-alanine zwitterion]: CHEBI:57416; formula C3H7NO2, charge 0; SMILES C[C@@H]([NH3+])C(=O)[O-]
Reaction SMILES (left to right): CC(=O)N[C@H]1[C@H](O[C@H]2[C@H](O[C@H](C)C(=O)N[C@@H](C)C(=O)N[C@H](CCC(=O)N[C@@H](CCC[C@@H]([NH3+])C(=O)[O-])C(=O)N[C@H](C)C(=O)[O-])C(=O)[O-])[C@@H](NC(C)=O)C(O)O[C@@H]2CO)O[C@H](CO)[C@@H](O)[C@@H]1O.[H]O[H]>>CC(=O)N[C@H]1[C@H](O[C@H]2[C@H](O[C@H](C)C(=O)N[C@@H](C)C(=O)N[C@H](CCC(=O)N[C@@H](CCC[C@@H]([NH3+])C(=O)[O-])C(=O)[O-])C(=O)[O-])[C@@H](NC(C)=O)C(O)O[C@@H]2CO)O[C@H](CO)[C@@H](O)[C@@H]1O.C[C@@H]([NH3+])C(=O)[O-]
Status: approved, chemically balanced.

Enzymes curated in Swiss-Prot (9 proteins, 6 organisms):
- Drosophila melanogaster (Fruit fly): PGRP-SA (Q9VYX7; experimental; PMID:15361936)
- Escherichia coli (strain K12): mepS (P0AFV4); ldcA (P76008; experimental; PMID:10428950)
- Pseudomonas aeruginosa (strain ATCC 15692 / DSM 22644 / CIP 104116 / JCM 14847 / LMG 12228 / 1C / PRS 101 / PAO1): PA5198 (Q9HTZ1; experimental; PMID:16162494)
- Escherichia coli O157:H7: mepS (P0AFV6); ldcA (Q8XDJ8)
- Escherichia coli O6:H1 (strain CFT073 / ATCC 700928 / UPEC): mepS (P0AFV5); ldcA (P59238)
- Shigella flexneri: mepS (P0AFV7)

Literature: PMID:10428950, PMID:3521530, PMID:15361936, PMID:109439, PMID:6754695, PMID:16162494

Enzyme classification: EC 3.4.17.13, muramoyltetrapeptide carboxypeptidase
Gene Ontology function: GO:0106415 muramoyltetrapeptide carboxypeptidase activity
Cross-references: MetaCyc 3.4.17.13-RXN
Rhea entry RHEA:48688.
